Signaling pathway of ROS in active UV-induced photodamage of the skin
Mitochondrial dynamics in skin health and disease: energy, aging, and therapeutic perspectives. Rong Zhang, et al. Burns Trauma. 2026;14(NA). PMC13135692, F2

The signaling pathway of ROS in active UV-induced photodamage of the skin. ROS reactive oxygen species, UV Ultraviolet, NF-κB nuclear factor kappa-light-chain-enhancer of activated B cells, TNF tumor necrosis factor, TGF-β transforming growth factor-β, IL interleukin. Created at https://BioRender.com

Text mining of the figure suggests these Homo sapiens genes: MMP1, COL1A1, ELN, HAS2, BID, BAX
